EC 2.1.1.248: methylamine-corrinoid protein Co-methyltransferase (BRENDA)
Reaction: methylamine + a [Co(I) methylamine-specific corrinoid protein] = a [methyl-Co(III) methylamine-specific corrinoid protein] + NH3
Class: Transferases > Transferring one-carbon groups > Methyltransferases
Synonyms: corrinoid-dependent methylamine methyltransferase, MMA methyltransferase, MMA:CoM methyltransferase, MMA:MMCP methyltransferase, MMAMT, monomethylamine methyltransferase, monomethylamine:coenzyme M methyl transferase, monomethylamine:MMCP methyltransferase, MtmB, mtmB1, mtmB2
MetaCyc pathways: methanogenesis from methylamine

Protein:
- Methanosarcina barkeri [Burke 1997, Ferguson 2009]
- DSM 3647, genes mtmB1C1 and mtmB2C2; Methanosarcina mazei, Methanosarcina mazei Goe1 [Veit 2005]
- mtmB1 (O30642) (gene mtmB); Methanosarcina barkeri, Methanosarcina barkeri MS / DSM 800 [Burke 1998]
- mtmB1 (O30642) (gene mtmB1); Methanosarcina barkeri [Krzycki 2004]
- mtmB1 (O30642), mtmB2 (Q9P9L4) (mtmB1 (O30642): gene mtmB1; gene mtmB1; mtmB2 (Q9P9L4): gene mtmB2; gene mtmB2); Methanosarcina barkeri, Methanosarcina barkeri MS / DSM 800 [Soares 2005]

Natural substrates and products:
- methylamine + a [Co(I) methylamine-specific corrinoid protein] -> a [methyl-Co(III) methylamine-specific corrinoid protein] + ammonia; Methanosarcina barkeri, Methanosarcina mazei, Methanosarcina mazei Goe1, Methanosarcina barkeri MS / DSM 800 [Krzycki 2004, Veit 2005, Burke 1997, Soares 2005]
- methylamine + a [Co(I) methylamine-specific corrinoid protein] -> a [methyl-Co(III) methylamine-specific corrinoid protein] + ammonia (catalytic cycle of MMA:CoM methyl transfer, overview); Methanosarcina barkeri [Ferguson 2009]

Substrates and products:
- model for MtmB methylation of Co(I) corrinoid cofactor with monomethylamine. Y335 and Q333 are proposed to assist in the initial MtmB binding of monomethylamine and positioning such that electrophilic attack of the C-2 atom on the lone electron pair of the nitrogen of unionized monomethylamine occurs. The residues can also serve to H-bond with the ammonia released from the pyrroline ring, enhancing the equilibrium between 2-aminopyrrolysine and pyrrolysine in the direction of product removal from the enzyme, model of pyrrolysine function; Methanosarcina barkeri [Krzycki 2004]
- methylamine + a [Co(I) methylamine-specific corrinoid protein] -> a [methyl-Co(III) methylamine-specific corrinoid protein] + ammonia; Methanosarcina barkeri [Ferguson 2009]
- methylamine + a [Co(I) methylamine-specific corrinoid protein] -> a [methyl-Co(III) methylamine-specific corrinoid protein] + ammonia (the methylamine-specific corrinoid protein MtmC cycles between methyl-Co(III)- and Co(I)-MtmC during catalysis. Methanogen methylotrophic corrinoid proteins such as MtmC are methylated in the Co(I) state, forming a hexacoordinate methyl-Co(III) species whose demethylation regenerates Co (I) corrinoid. Pyrrolysine in MtmB mediates methylation of MtmC); Methanosarcina barkeri [Krzycki 2004]

Activators (+):
- RamA (a 60-kDa monomeric iron sulfur protein, is a protein required for reductive activation of corrinoid-dependent methylamine methyltransferase reactions in methanogenic archaea, it is required for in vitro ATP-dependent reductive activation of methylamine:CoM methyl transfer mediating the ATP-dependent reductive activation of Co(II) corrinoid to the Co(I) state for the monomethylamine corrinoid protein, MtmC, overview. RamA affects both lag times and rates during assay of MMA:CoM methyl transfer); Methanosarcina barkeri [Ferguson 2009]

Specific activity:
- 0.49 µmol/min/mg (purified native enzyme, pH 7.0, 37°C); Methanosarcina barkeri [Burke 1997]

Function:
- single in-frame amber UAG codons are found in the genes encoding MtmB, MtbB, or MttB, the methyltransferases initiating methane formation from monomethylamine, dimethylamine, or trimethylamine, respectively, in certain Archaea. The amber codon codes for pyrrolysine, the 22nd genetically encoded amino acid found in nature; Methanosarcina barkeri [Soares 2005]
- the enzyme contains pyrrolysine at the UAG posotion, crystal structure of MtmB reveals lysine, but with epsilonN in amide linkage with (4R,5R)-4 substituted-pyrroline-5-carboxylate; Methanosarcina barkeri [Krzycki 2004]
- metabolism (archaeal methane formation from methylamines is initiated by distinct methyltransferases with specificity for monomethylamine, dimethylamine, or trimethylamine. Each methylamine methyltransferase methylates a cognate corrinoid protein, which is subsequently demethylated by a second methyltransferase to form methyl-coenzyme M, the direct methane precursor); Methanosarcina barkeri [Ferguson 2009]
- metabolism (biochemistry of methane formation by Methanosarcina species from monomethylamine, dimethylamine, and trimethylamine: methanogenesis from these substrates is initiated by three methyltransferases that specifically methylate their cognate corrinoid proteins with one of these methylamines, cf. EC 2.1.1.250 and EC 2.1.1.249, overview); Methanosarcina barkeri [Krzycki 2004]
- metabolism (when growing on trimethylamine, nitrogen fixation does not occur in the cells, indicating that ammonium released during trimethylamine degradation is sufficient to serve as a nitrogen source and represses nif gene induction, transcriptional regulation of soluble methyltransferases, which catalyze the initial step of methylamine consumption by methanogenesis, in response to different carbon and nitrogen sources, overview. Regulation of soluble methyltransferases in response to different nitrogen and carbon sources, overview); Methanosarcina mazei [Veit 2005]
- physiological function (the MMAMT polypeptide is rate-limiting for methyl transfer until at a 2fold molar excess over monomethylamine corrinoid protein, MMCP. MMAMT and MMCP form a complex. MMCP is the major corrinoid protein for methanogenesis from monomethylamine); Methanosarcina barkeri [Burke 1997]
- physiological function (the enzyme is involved in the corrinoid-dependent demethylation of methylamines, which are used for coenzyme M methylation, homology modeling of MtmC, the methylamine-specific corrinoid protein. Pyrrolysine in MtmB mediates methylation of MtmC); Methanosarcina barkeri [Krzycki 2004]

Expression:
- up-regulated (transcription of the mtmB1C1 operon is not affected by the nitrogen source but appears to be increased when trimethylamine is the sole carbon and energy source. Under nitrogen limitation, a 543fold up-regulation of the mtmB2C2 operon encoding MMA methyltransferase 2 is obtained when methanol was used as carbon source, whereas transcription of the homologous mtmB1C1 operon occurs at a constant level independently of the nitrogen source); Methanosarcina mazei [Veit 2005]

Source tissue:
- culture condition:monomethylamine-grown cell; Methanosarcina barkeri [Ferguson 2009]

Subunits:
- mass spectrometric structure analysis, overview, primary structure of MtmB; Methanosarcina barkeri [Soares 2005]
- tertiary structures of MtmB and its substrate, MtmC; Methanosarcina barkeri [Krzycki 2004]
- x * 50000, SDS-PAGE; Methanosarcina barkeri [Soares 2005]
- homotrimer (3 * 50000); Methanosarcina barkeri [Krzycki 2004]
- homotrimer (3 * 52000); Methanosarcina barkeri [Burke 1997]

Molecular weight:
- 170000 Da; Methanosarcina barkeri [Burke 1997]
- 50000 Da (3 * 50000); Methanosarcina barkeri [Krzycki 2004]
- 50000 Da (x * 50000, SDS-PAGE); Methanosarcina barkeri [Soares 2005]
- 52000 Da (3 * 52000); Methanosarcina barkeri [Burke 1997]

pH optimum:
- 7 (assay at); Methanosarcina barkeri [Burke 1997]

Temperature optimum:
- 37 °C (assay at); Methanosarcina barkeri [Burke 1997]

Crystal structure:
- crystal structure determination and analysis; Methanosarcina barkeri [Soares 2005]
- two crystal forms of MtmB obtained from solutions containing NaCl or (NH4)2SO4. In the NaCl crystal form, the pyrroline is unmodified at the C-2 position. The second crystal form is a mixture of two pyrrolysine states. Crystal structure analysis, overview; Methanosarcina barkeri [Krzycki 2004]

Cloning:
- gene mtmB; Methanosarcina barkeri [Soares 2005]
- gene mtmB, DNA and amino acid sequence determination and analysis, genetic organization, the open reading frame of mtmB is interrupted by a single in-frame, midframe, UAG codon. A mechanism that circumvents UAG-directed termination of translation must operate during expression of mtmB in this methanogen. Analysis of the clustered genes encoding the methyltransferases of methanogenesis from monomethylamine and determination of transcript start sites. Cloning and expression of MtmB in Escherichia coli strain DH5alpha; Methanosarcina barkeri [Burke 1998]
- gene mtmB1, DNA and amino acid sequence determination and analysis, UAG is not the stop codon in the encoding gene, no UAG modification. The mtmB1 amber codon encodes pyrrolysine in UAG, crystal structure of MtmB reveals lysine, but with epsilonN in amide linkage with (4R,5R)-4 substituted-pyrroline-5-carboxylate; Methanosarcina barkeri [Krzycki 2004]
- gene mtmB1and mtmB2C2, operon encoding MMA methylamine methyltransferase, quantitative RT-PCR expression analysis, comparison with other methylamine methyltransferases, overview. Transcriptional regulation of genes encoding methylamine methyltransferases in cells growing on Ttrimethyamine or methanol in the presence of ammonium, overview; Methanosarcina mazei [Veit 2005]

Purification:
- native enzyme, separation from co-purifiying MtmC, the methylamine-specific corrinoid protein, by gel filtration; Methanosarcina barkeri [Soares 2005]
- native MtmB from monomethylamine-grown cells, by two different steps of anionexchange chromatography, followed by gel filtration and another step of anion exchange chromatography to near homogeneity; Methanosarcina barkeri [Burke 1997]
- native MtmB from monomethylamine-grown cells, by two different steps of anionexchange chromatography, followed by gel filtration and another step of anion exchange chromatography to near homogeneity, co-purification with the monomethylamine-specific corrinoid protein MtmC; Methanosarcina barkeri [Ferguson 2009]

Names used:
- corrinoid-dependent methylamine methyltransferase; Methanosarcina barkeri [Ferguson 2009]
- MMA methyltransferase; Methanosarcina barkeri [Krzycki 2004]
- MMA:CoM methyltransferase; Methanosarcina barkeri [Ferguson 2009]
- MMA:MMCP methyltransferase; Methanosarcina barkeri [Burke 1997]
- MMAMT; Methanosarcina barkeri [Burke 1998, Burke 1997]
- monomethylamine methyltransferase; Methanosarcina barkeri [Burke 1998]
- monomethylamine:coenzyme M methyl transferase; Methanosarcina barkeri [Burke 1997]
- monomethylamine:MMCP methyltransferase; Methanosarcina barkeri [Burke 1997]
- MtmB; Methanosarcina barkeri [Krzycki 2004, Soares 2005, Ferguson 2009]
- mtmB1; Methanosarcina mazei, Methanosarcina barkeri [Veit 2005, Soares 2005]
- mtmB2; Methanosarcina barkeri [Soares 2005]

References:
[Krzycki 2004] Krzycki, J. Function of genetically encoded pyrrolysine in corrinoid-dependent methylamine methyltransferases (2004), Curr. Opin. Chem. Biol., 8, 484-491.
[Burke 1998] Burke, S.; Lo, S.; Krzycki, J. Clustered genes encoding the methyltransferases of methanogenesis from monomethylamine (1998), J. Bacteriol., 180, 3432-3440.
[Veit 2005] Veit, K.; Ehlers, C.; Schmitz, R. Effects of nitrogen and carbon sources on transcription of soluble methyltransferases in Methanosarcina mazei strain Gö1 (2005), J. Bacteriol., 187, 6147-6154.
[Burke 1997] Burke, S.; Krzycki, J. Reconstitution of monomethylamine:coenzyme M methyl transfer with a corrinoid protein and two methyltransferases purified from Methanosarcina barkeri (1997), J. Biol. Chem., 272, 16570-16577.
[Soares 2005] Soares, J.; Zhang, L.; Pitsch, R.; Kleinholz, N.; Jones, R.; Wolff, J.; Amster, J.; Green-Church, K.; Krzyck, J. The residue mass of L-pyrrolysine in three distinct methylamine methyltransferases (2005), J. Biol. Chem., 280, 36962-36969.
[Ferguson 2009] Ferguson, T.; Soares, J.; Lienard, T.; Gottschalk, G.; Krzycki, J. RamA, a protein required for reductive activation of corrinoid-dependent methylamine methyltransferase reactions in methanogenic archaea (2009), J. Biol. Chem., 284, 2285-2295.